Text mining of the figure suggests these Homo sapiens genes: LRP6, CTNNB1, APC, LEF1

Paper: PMC5810846
Pathway figure: Small-molecule inhibitors of Wnt signaling pathway: towards novel anticancer therapeutics
